Organism: Coleus scutellarioides (Coleus) (Plectranthus scutellarioides)

Sub-pathway: acetoacetate and fumarate from L-phenylalanine
Step 3 of 6: 4-hydroxyphenylpyruvate dioxygenase, UniProt Q9ARF9, EC 1.13.11.27
  3-(4-hydroxyphenyl)pyruvate + O2 = homogentisate + CO2 [RHEA:16189]
  Cofactors: Fe cation
  Location: Cytoplasm

Pathway: L-phenylalanine degradation (amino-acid degradation) in Coleus scutellarioides (Coleus) (Plectranthus scutellarioides).
